Pathway figure: Notch Signaling by Small-Molecular Compounds and Its Potential in Anticancer Studies
Paper: Modulation of Notch Signaling by Small-Molecular Compounds and Its Potential in Anticancer Studies. Arkadiusz Czerwonka, et al. Cancers (Basel). 2023 Sep;15(18):4563. PMC10526229, F1
Text mining of the figure suggests these Homo sapiens genes: NOTCH2, NOTCH3, NOTCH4, FURIN, SI, MTOR, HEY, DLL1, DLL3, DLL4

Caption: Canonical and non-canonical Notch signaling pathway. A schematic figure of the structure of the receptors (NOTCH1-4) and their ligands (DLL-1/3/4 and JAG1/2). After synthesis, the NOTCH receptors mature in a stepwise process and are simultaneously transported through the endoplasmic reticulum and Golgi structures to the plasma membrane. Receptor–ligand interactions generate a mechanical pulling force that allows ADAM proteases and the γ-secretase complex to cleave the receptor (at the S2 and S3 cleave site, respectively), followed by the release of the intracellular domain (NICD) to the cytoplasm of the signal-receiving cell. Simultaneously, the extracellular part of the NOTCH (NECD) and the ligand are internalized by the signal-sending cell. Intracellular release of NICD can also occur without ligand activation via NOTCH internalization and γ-secretase activity. The NICD is translocated into the nucleus where it participates in the formation of the Notch ternary complex (NTC), activating the expression of target genes. In non-canonical Notch signaling, the NICD interacts with and modulates other signaling pathways to express target genes without the mediation of the NTC.
